# KHDC4
Organism: Homo sapiens
Identifier: Q7Z7F0
Protein name: KH homology domain-containing protein 4

Regulation collected from pathway and interaction resources:
- HIF1A (Hypoxia-inducible factor 1-alpha) regulates transcription of KHDC4 [HTRIdb; PMID 19828020]
- Binding partners, no direction known: PUF60 [HINT, HuRI, IntAct; PMID 26871637, 32296183]; U2AF2 [HPRD, HuRI; PMID 16189514]

Intercellular roles and location: intracellular